Candidate Homo sapiens genes, from OCR of the figure and alias matching: PIEZO1, SOST, FGF23

Caption: Pathway of bone cells sensing mechanical stress. This figure outlines the signaling pathways by which osteocytes sense mechanical stress. Mechanotransduction pathways, such as those involving Piezo1, integrins, YAP/TAZ, and Wnt/β-catenin, as well as paracrine and endocrine signals, such as sclerostin, RANKL, and FGF23, are depicted. The figure also labels important regulated forms of cell death, including apoptosis, ferroptosis, and pyroptosis, as well as metabolic changes, such as a shift toward glycolysis and increased production of reactive oxygen species, that contribute to osteocyte dysfunction during osteoporosis. Arrows indicate the main signaling pathways and feedback mechanisms in these processes
Paper: Osteocytes: master orchestrators of skeletal homeostasis, remodeling, and osteoporosis pathogenesis. Yan Wu, et al. Front Cell Dev Biol. 2025;13(NA). PMC12508660, F1
Pathway figure: Bone cells sensing mechanical stress
